Organism: Escherichia coli K-12 MG1655
Source: RegulonDB 14.5
Location: 3453508-3455398, reverse strand
Promoter sequences: the transcription start is the capital letter

Genes in order:
1. gspA (b3323): type II secretion system protein GspA
2. gspB (b3322): type II secretion system protein GspB

Transcription units:
- gspA, gspB, from promoter gspAp4 (sigma24), start -236 from gspA, sequence atggaaataattcacattaaaaataatcgaccctatgcttataaatataatcaatatattGatggcagcatctttattatg. Weak evidence.
- gspA, gspB, from promoter gspAp3, start -97 from gspA, sequence attgggtgggttgtatattgacgttagtataaatagtattaatgccgcttgcatgaatcaAgcaaaatttatttatattag. Weak evidence.
- gspA, gspB, from promoter gspAp1 (sigma70), start -121 from gspA, sequence acgatgtatgttctaataaaatagattgggtgggttgtatattgacgttagtataaatagTattaatgccgcttgcatgaa; repressed by H-NS. Weak evidence.
- gspA, gspB, from promoter gspAp2 (sigma70), start -112 from gspA, sequence gttctaataaaatagattgggtgggttgtatattgacgttagtataaatagtattaatgcCgcttgcatgaatcaagcaaa; repressed by H-NS. Weak evidence.

Operon: gspAB
